Reaction catalysed:
- dihydrobunolol + NADP(+) = bunolol + NADPH + H(+)
Rhea reactions: dihydrobunolol + NADP(+) = bunolol + NADPH + H(+) (RHEA:15925)

This is EC 1.1.1.160, dihydrobunolol dehydrogenase.
Other names: bunolol reductase
Class: Oxidoreductases (EC 1.-.-.-) > Acting on the CH-OH group of donors (EC 1.1.-.-) > With NAD(+) or NADP(+) as acceptor (EC 1.1.1.-)
Comments:
- Also acts, more slowly, with NAD(+).
